Organism: Homo sapiens
Source: UniProt tissue, tissue

Members (5):
ASRGL1, FOLR3, IL18, KLK7, MTUS1

Category: Ovarian carcinoma